1-(11Z,14Z-eicosadienoyl)-2-(9Z,12Z,15Z-octadecatrienoyl)-sn-glycero-3-phosphoethanolamine (cpd25225) in ModelSEED biochemistry

formula C43H76NO8P, charge 0, mass 765.0; SMILES CC/C=C\C/C=C\C/C=C\CCCCCCCC(=O)O[C@H](COC(=O)CCCCCCCCC/C=C\C/C=C\CCCCC)COP(=O)([O-])OCC[NH3+]; InChIKey AWJMEKMEOPNUNJ-GYEARLHBSA-N

Synonyms: 1-(11Z,14Z-icosadienoyl)-2-(9Z,12Z,15Z-octadecatrienoyl)-sn-glycero-3-phosphoethanolamine; 1-20:2-2-18:3-phosphatidylethanolamine; 20:2-18:3-PE; phosphatidylethanolamine (1-20:2-2-18:3)

MetaCyc CPD-8388

Formed in:
- H2O [inside] + ATP [inside] + 1-(11Z,14Z-eicosadienoyl)-2-(9Z,12Z,15Z-octadecatrienoyl)-sn-glycero-3-phosphoethanolamine [inside] => ADP [inside] + Phosphate [inside] + H+ [inside] + 1-(11Z,14Z-eicosadienoyl)-2-(9Z,12Z,15Z-octadecatrienoyl)-sn-glycero-3-phosphoethanolamine [outside] (rxn18316, EC 3.6.3.1)
- H+ + 1-(11Z,14Z-eicosadienoyl)-2-(9Z,12Z,15Z-octadecadienoyl)-sn-glycero-3-phosphoserine => CO2 + 1-(11Z,14Z-eicosadienoyl)-2-(9Z,12Z,15Z-octadecatrienoyl)-sn-glycero-3-phosphoethanolamine (rxn36974, EC 4.1.1.65)
Consumed in:
- L-Serine + 1-(11Z,14Z-eicosadienoyl)-2-(9Z,12Z,15Z-octadecatrienoyl)-sn-glycero-3-phosphoethanolamine <=> Aminoethanol + 1-(11Z,14Z-eicosadienoyl)-2-(9Z,12Z,15Z-octadecadienoyl)-sn-glycero-3-phosphoserine (rxn23691, EC 2.7.8.29)